Candidate Homo sapiens genes, from OCR of the figure and alias matching: GAST, INS, TSC2, PC, IL4, DAO, TRA, REN

Caption: Up-regulation of the JAK-STAT and mTOR pathways: Ingenuity pathway maps for a JAK-STAT signaling (transducing extracellular signals to transcriptional responses) and b mTOR signaling (a master regulator for many fundamental cellular repair processes). Genes with AD vs. Ctrl (p < 0.01) are outlined in red, and filled with red or green, indicating the magnitude of increased or decreased expression, respectively, in AD
Paper: Comparative transcriptomics of choroid plexus in Alzheimer’s disease, frontotemporal dementia and Huntington’s disease: implications for CSF homeostasis. Edward G. Stopa, et al. Fluids Barriers CNS. 2018;15:18. PMC5977762, F2
Pathway figure: Up-regulation of the JAK-STAT and mTOR pathways: Ingenuity pathway maps for a JAK-STAT signaling (transducing extracellular signals to transcriptional responses) and b mTOR signaling (a master regulator for many fundamental cellular repair processes)
